Tcrd-V7 (MGI:MGI:98622)
GO-CAM causal activity model. Organism: Mus musculus.

Annotated activities:
- Tcrd-V7 has MHC protein binding [PMID 11034374]
- Tcrd-V7 has peptide antigen binding [PMID 11034374]